Pipeline of cell cycle and MAPK signaling pathway
Diagnostic MicroRNA Biomarker Discovery for Non-Small-Cell Lung Cancer Adenocarcinoma by Integrative Bioinformatics Analysis. Yang Shao, et al. Biomed Res Int. 2017;2017:2563085. PMC5494096, F4

The pipeline of cell cycle and MAPK signaling pathway. The stars in these pipelines represent the action sites of the genes regulated by 9 candidate miRNA biomarkers.

Automatic matches of the figure's words to Homo sapiens gene names (unchecked): SMC3, SMAD2, MDM2, SKP2, MYC, APC, CDC20, PCNA, CDK2, CDK7, CDC45, MYT1, CDC6, CDH1, CDC7, DBF4, ORC1, ORC2, ORC3, ORC4, ORC6, BAMBI, SMAD4, IFNG, CUL1, DAXX, RHOA, PITX2, NODAL
